monovinyl protochlorophyllide a (cpd27457) in ModelSEED biochemistry

formula C35H31MgN4O5, charge -1, mass 611.959; SMILES C=Cc1c(C)c2[n]3c1C=C1C(C)=C(CC)C4=[N]1~[Mg]31<-[nH]3/c(c(C)c(CCC(=O)[O-])/c3=C3/c5c(c(=C)c([n]51)=C4)C(=O)C3C(=O)OC)=C\2

Synonyms: protochlorophyllide a

MetaCyc MONO-VINYL-PROTOCHLOROPHYLLIDE-A

Formed in:
- 2 H2O + 2 ATP + Chlorophyllide + Reduced-ferredoxins <=> 2 ADP + 2 Phosphate + 4 H+ + monovinyl protochlorophyllide a + Oxidized-ferredoxins (rxn22222, EC 1.3.7.7)
- NADP + Chlorophyllide <=> NADPH + H+ + monovinyl protochlorophyllide a (rxn26498, EC 1.3.1.33)
- NADPH + H+ + Divinylprotochlorophyllide <=> NADP + monovinyl protochlorophyllide a (rxn26528, EC 1.3.1.75)
Consumed in:
- NADPH + monovinyl protochlorophyllide a + photon (417 to 472 nm, indigo/blue) <=> NADP + Chlorophyllide (rxn35405)
- NADPH + monovinyl protochlorophyllide a + photon (608 to 666 nm, orange/red) <=> NADP + Chlorophyllide (rxn35406)
- H2O + ATP + H+ + monovinyl protochlorophyllide a <=> ADP + Phosphate + Chlorophyllide (rxn35407)
- monovinyl protochlorophyllide a + 2 Oxidized-ferredoxins <=> 2 H+ + Divinylprotochlorophyllide + 2 Reduced-ferredoxins (rxn42590)